Candidate Homo sapiens genes, from OCR of the figure and alias matching: TGFB1, TGFB2, TGFB3, KATNB1, F11R, TSTD1, WNT1, WNT2, WNT2B, WNT3, WNT3A, WNT4, WNT6, WNT7A, WNT7B, WNT8A, WNT8B, WNT9A, WNT9B, WNT10A, WNT10B, WNT11, WNT16, WNT5A, WNT5B, MAPK1, MAPK3, MAPK11, MAPK12, MAPK13, MAPK14, MAPK8, MAPK9, MAPK10, PRKAA1, PRKAA2, PRKAB1, PRKAB2, PRKAG1, PRKAG2, PRKAG3, FZD4, NMUR1, LPAR3, LGR6, MRGPRX3, MRGPRX4, GPR151, OXER1, GPRC6A, MRGPRX1, VN1R17P, GPR166P, GRM1, GRM2, GRM3, GRM4, GRM5, GRM6, GRM7, GRM8, CASR, GABBR1, GABBR2, GPR156, GPR158, GPR179, GPRC5A, GPRC5B, GPRC5C, GPRC5D, NOTCH1, NOTCH2, NOTCH3, NOTCH4, SOAT1, STAT1, STAT2, STAT3, STAT4, STAT6, STAT5A, STAT5B, JAK1, JAK2, JAK3, TYK2

Caption: Hippo signaling highly impacts several pathways involved in melanoma development
Paper: Targeting the Hippo Pathway in Cutaneous Melanoma. Urszula Kazimierczak, et al. Cells. 2024 Jun;13(12). PMC11201827, F3
Pathway figure: Targeting the Hippo Pathway in Cutaneous Melanoma
